Gcnt2 (MGI:MGI:1100870)
GO-CAM causal activity model. Organism: Mus musculus.

Annotated activities:
- Gcnt2 has acetylglucosaminyltransferase activity [direct assay: PMID 12670491]